Compound: Crotonylfentanyl
KEGG compound C22759
Also called: (E)-N-(1-Phenethylpiperidin-4-yl)-N-phenylbut-2-enamide

## Properties
- Formula: C23H28N2O
- Exact mass: 348.2202
- Mol weight: 348.48

## Classification
- Narcotics and psychotropics in Japan [br08308.html] > Narcotics by Cabinet Order Article 1 (163 substances)

## Cross-references
- CAS: 2351929-52-5
- PubChem: 497620114
